Tlr1 (MGI:MGI:1341295)
GO-CAM causal activity model. Organism: Mus musculus.

Annotated activities:
- Tlr1 acts causally upstream of or within cellular response to triacyl bacterial lipopeptide [sequence orthology: GO_REF:0000008]
- Tlr1 acts causally upstream of or within detection of triacyl bacterial lipopeptide [sequence orthology: GO_REF:0000008]
- Tlr1 acts causally upstream of or within defense response [mutant phenotype: PMID 12091878]
Other statements:
- Tlr1 (part of Toll-like receptor 1-Toll-like receptor 2 protein complex) [sequence orthology: GO_REF:0000008]